Catalytic cycle of P450s (dashed arrows indicate the peroxide shunt pathway and P450 uncoupling)
Engineering cytochrome P450 enzyme systems for biomedical and biotechnological applications. Zhong Li, et al. J Biol Chem. 2020 Jan 17;295(3):833-849. PMC6970918, F1

The catalytic cycle of P450s (dashed arrows indicate the peroxide shunt pathway and P450 uncoupling).
